Pathway figure: Network architectures for cancer multiomics integration
Paper: Network methods for diagonal integration of unpaired single-cell multiomics data: a review. Marcello Barylli, et al. Bioinformatics. 2026 Jun;42(6). PMC13284991, F1
Possible Homo sapiens genes, matched automatically to the figure's text: TSC2, MTOR, PIK3CA, AKT1, TP53, EGFR, VEGFA, KRAS, MYC, CDKN2A

Caption: Network architectures for cancer multiomics integration. (A) A monoplex network showing the PI3K-AKT-mTOR signaling pathway as a single-layer protein-protein interaction network with one node type and one edge type (Kar et al. 2009). (B) A multiplex network where identical genes (TP53, MYC, EGFR, KRAS, CDKN2A) form nodes across multiple layers, each representing different relationship types (co-expression, transcription factor co-targeting, and microRNA co-targeting networks), connected by inter-layer edges (Cantini et al. 2015). (C) A multilayer multiomics network integrating different molecular scales such as DNA alterations (copy number variations and mutations), mRNA expression, and microRNA regulation, where nodes and edge types differ across layers, and cross-layer edges represent biological relationships such as gene dosage effects and post-transcriptional regulation (Kuijpers et al. 2021)
